GNG13 (Homo sapiens): relations recorded in Comparative Toxicogenomics Database

GNG13 is affected by Copper [PMID 30911355]; Licochalcone B [PMID 33647349]; aristolochic acid A [PMID 33212167]; atrazine [PMID 22378314]; benzo[a]pyrene [PMID 27901495]; chelator [PMID 30911355]; perfluorohexanesulfonic acid [PMID 25812627]; perfluorooctanoic acid [PMID 25812627]; valproic acid [PMID 29154799].